Pathway figure: SFRP2 and noncanonical Wnt signaling
Paper: Secreted frizzled-related protein 2: a key player in noncanonical Wnt signaling and tumor angiogenesis. Karlijn van Loon, et al. Cancer Metastasis Rev. 2021;40(1):191-203. PMC7897195, F3
Candidate Mus musculus genes, from OCR of the figure and alias matching: pcp, Daam1, Rho

Caption: SFRP2 and noncanonical Wnt signaling. a The Wnt/PCP pathway is characterized by the recruitment of DvL upon Wnt binding. Via two parallel signaling pathways, ROCK and JNK become activated. b In the Wnt/Ca2+pathway, a cascade via several molecules eventually leads to the release of calcium from the endoplasmic reticulum. In turn, this activates calcineurin to dephosphorylate NFAT and regulates gene transcription. This figure was prepared using Servier Medical Art under a Creative Commons Attribution 3.0 Unported License
